MyD88 cascade
Signed pathway graph from Reactome. Organism: Homo sapiens.

- ATP activates or gives rise to (+) IRAK1-PP:IRAK4:MyD88:activated TLR; IRAK1-P:IRAK4:MyD88:activated TLR; IRAK1-P(n):IRAK4:MyD88:activated TLR; ADP
- MyD88:Mal complexed with the activated TLR receptor is a complex of SIGIRR, MYD88, TIRAP
- IRAK4:MyD88:Mal:activated TLR receptor is a complex of MyD88:Mal complexed with the activated TLR receptor, IRAK4, IRAK1-P(n):IRAK4:MyD88:activated TLR
- IRAK4:MyD88:Mal:activated TLR receptor activates or gives rise to (+) IRAK1-PP:IRAK4:MyD88:activated TLR; IRAK1-P:IRAK4:MyD88:activated TLR
- UniProt:P51617-1 IRAK1 is released or formed from IRAK3, IRAK1-P(n):IRAK4:MyD88:activated TLR
- UniProt:P51617-1 IRAK1 activates or gives rise to (+) ADP
- IRAK1:IRAK4:MyD88:activated TLR is a complex of IRAK4:MyD88:Mal:activated TLR receptor, UniProt:P51617-1 IRAK1
- IRAK1:IRAK4:MyD88:activated TLR activates or gives rise to (+) ADP; IRAK1-P:IRAK4:MyD88:activated TLR
- IRAK1-P:IRAK4:MyD88:activated TLR activates or gives rise to (+) ADP; IRAK1-PP:IRAK4:MyD88:activated TLR
- IRAK1-PP:IRAK4:MyD88:activated TLR activates or gives rise to (+) IRAK1-P(n):IRAK4:MyD88:activated TLR; ADP
- IRAK1-P(n):TRAF6 is a complex of TRAF6, UniProt:P51617-1 IRAK1
- MEKK1:TRAF6:IRAK1-P(n) is a complex of ECSIT, IRAK1-P(n):TRAF6, UniProt:Q13233 MAP3K1

Genes (9): ECSIT, IRAK1, IRAK3, IRAK4, MAP3K1, MYD88, SIGIRR, TIRAP, TRAF6